References for The Parkinson's disease TMEM230 (TMEM230) Family (TC 9.B.232)

Deng, H.X., Y. Shi, Y. Yang, K.B. Ahmeti, N. Miller, C. Huang, L. Cheng, H. Zhai, S. Deng, K. Nuytemans, N.J. Corbett, M.J. Kim, H. Deng, B. Tang, Z. Yang, Y. Xu, P. Chan, B. Huang, X.P. Gao, Z. Song, Z. Liu, F. Fecto, N. Siddique, T. Foroud, J. Jankovic, B. Ghetti, D.A. Nicholson, D. Krainc, O. Melen, J.M. Vance, M.A. Pericak-Vance, Y.C. Ma, A.H. Rajput, and T. Siddique. (2016). Identification of TMEM230 mutations in familial Parkinson's disease. Nat. Genet. 48: 733-739.
Wang, X., G. Guo, J. Zhang, N. Aebez, Z. Liu, C.F. Liu, C.A. Ross, and W.W. Smith. (2021). Mutant-TMEM230-induced neurodegeneration and impaired axonal mitochondrial transport. Hum Mol Genet 30: 1535-1542.